MNXR185336: reaction in the MetaNetX namespace

Reaction: N-acetyl-alpha-D-glucosamine 1-phosphate (MNXM1105798) + 2 H(+) (MNXM1) + [Pyruvate kinase] phosphate (MNXM93070) = N-acetyl-D-glucosamine 1,6-bisphosphate (MNXM739014) + Myosin light chain (MNXM96087)
Mass and charge balanced.
Compounds:
- N-acetyl-alpha-D-glucosamine 1-phosphate (MNXM1105798; chebi:57776), C8H14NO9P, charge -2, SMILES CC(=O)N[C@H]1[C@@H](OP(=O)([O-])[O-])O[C@H](CO)[C@@H](O)[C@@H]1O
- H(+) (MNXM1; mnx:PROTON), H, charge 1, SMILES [H+]
- [Pyruvate kinase] phosphate (MNXM93070; keggC:C03808), C4H7N2O6P*2, charge 0, SMILES [*]NC(=O)[C@H](COP(=O)(O)O)NC([*])=O
- N-acetyl-D-glucosamine 1,6-bisphosphate (MNXM739014; chebi:27465), C8H17NO12P2, charge 0, SMILES CC(=O)N[C@H]1C(OP(=O)(O)O)O[C@H](COP(=O)(O)O)[C@@H](O)[C@@H]1O
- Myosin light chain (MNXM96087; keggC:C01003), C4H6N2O3*2, charge 0, SMILES [*]NC(=O)[C@H](CO)NC([*])=O

The same reaction in each source database:
- ModelSEED rxn43728: Myosin light chain + N-ACETYL-D-GLUCOSAMINE-16-BIS-P = [Pyruvate kinase] phosphate + N-Acetyl-alpha-D-glucosamine 1-phosphate
